Pathway figure: Proposed biosynthetic pathway for the different Leu-derived cyano glucosides in barley
Paper: Leucine-Derived Cyano Glucosides in Barley. Kirsten Annette Nielsen, et al. Plant Physiol. 2002 Jul;129(3):1066-1075. PMC166501, F2
